EC 2.7.1.146: ADP-specific phosphofructokinase (BRENDA) (part 2 of 3)
Reaction: ADP + D-fructose 6-phosphate = AMP + D-fructose 1,6-bisphosphate

Protein in Methanococcus maripaludis: pfkC (Q6LXQ3) (pfkC (Q6LXQ3): bifunctional ADP-dependent phosphofructokinase/glucokinase, reactions of EC 2.7.1.147 and EC 2.7.1.146, respectively) [Castro-Fernandez 2014]
Natural substrates and products in Methanococcus maripaludis: ADP + D-fructose 6-phosphate => AMP + D-fructose 1,6-bisphosphate [Castro-Fernandez 2014]; ADP + D-glucose <=> AMP + D-glucose 6-phosphate (the enzyme phosphorylates both D-glucose and D-fructose 6-phosphate. Binding of both substrates to the same active site. At a sugar concentration of 10 mM the acctivity with D-fructose 6-phosphate is about 75% compared to the activity with D-glucose. No activity in presence of ATP. kcat/KM for the phosphorylation of D-fructose 6-phosphate is 440fold higher than the kcat/Km for the phosphorylation of glucose. Analysis of the kcat/Km ratios shows that the glucose dephosphorylation is 2fold more effective than the phosphorylation) [Castro-Fernandez 2014]
Substrates and products in Methanococcus maripaludis: ADP + D-fructose 6-phosphate => AMP + D-fructose 1,6-bisphosphate (the bifunctional enzyme is able to phosphorylate D-glucose and beta-D-fructose 6-phosphate. The results of molecular modeling show that both sugars are bound to the enzyme by essentially the same residues except for N203, which establishes an interaction only when the substrate is D-fructose 6-phosphate, and E79, which interacts only with glucose. The enzyme shows higher activity with glucose compared to that obtained with beta-D-fructose 6-phosphate. beta-D-Fructose 6-phosphate shows 75% of the activity measured with glucose. In the presence of ATP, no activity is detected. Phosphatase activity is 67-fold lower than the kinase activity) [Castro-Fernandez 2014]; ADP + D-fructose 6-phosphate => AMP + D-fructose 1,6-bisphosphate (the enzyme phosphorylates both D-glucose and D-fructose 6-phosphate. Binding of both substrates to the same active site. At a sugar concentration of 10 mM the activity with D-fructose 6-phosphate is about 75% compared to the activity with D-glucose. No activity in presence of ATP. kcat/KM for the phosphorylation of D-fructose 6-phosphate is 440fold higher than the kcat/Km for the phosphorylation of glucose) [Castro-Fernandez 2014]; ADP + D-fructose 6-phosphate <=> AMP + D-fructose 1,6-bisphosphate (kinetics show hyperbolic behavior) [Castro-Fernandez 2014]; ADP + D-glucose <=> AMP + D-glucose 6-phosphate (the enzyme phosphorylates both D-glucose and D-fructose 6-phosphate.Binding of both substrates to the same active site. At a sugar concentration of 10 mM the acctivity with D-fructose 6-phosphate is about 75% compared to the activity with D-glucose. No activity in presence of ATP. kcat/KM for the phosphorylation of D-fructose 6-phosphate is 440fold higher than the kcat/Km for the phosphorylation of glucose. Analysis of the kcat/Km ratios shows that the glucose dephosphorylation is 2fold more effective than the phosphorylation) [Castro-Fernandez 2014]; AMP + D-fructose 1,6-bisphosphate <=> ADP + D-fructose 6-phosphate [Castro-Fernandez 2014]; CDP + beta-D-fructose 6-phosphate => CMP + D-fructose 1,6-bisphosphate (about 15% compared to the activity with ADP) [Castro-Fernandez 2014]; less than 10% activity compared to the activity with D-glucose and ADP: L-rhamnose, D-arabinose, D-lyxose, D-fucose, D-galactose, D-mannose, D-fructose, 2-deoxyglucose, D-glucosamine, D-xylose, maltose, lactose [Castro-Fernandez 2014]; bifunctional ADP-dependent phosphofructokinase/glucokinase, reactions of EC 2.7.1.147 and EC 2.7.1.146, respectively. The rate at which fructose 6-phosphate is phosphorylated is 440fold higher than the glucose phosphorylation rate [Castro-Fernandez 2014]
Substrates and products in Methanococcus maripaludis: UDP + D-glucose <=> UMP + D-glucose 6-phosphate (the enzyme phosphorylates both D-glucose and D-fructose 6-phosphate. Activity with UDP and D-glucose is about 20% compared to the activity with ADP and D-glucose) [Castro-Fernandez 2014]
Metals and ions in Methanococcus maripaludis: Co2+ (2 mM, divalent metal ion required, activation of phosphofructokinase activity with Co2+ is about 70% compared to the activation with Mg2+, activation of glucokinase activity is about 35% compared to the activation with Mg2+) [Castro-Fernandez 2014]; Co2+ (among the divalent metal cations tested, the highest activity is observed in the presence of Mg2+, although, in the presence of Co2+, Ni2+ and Mn2+, significant activity is also measured) [Castro-Fernandez 2014]; Co2+ (2 mM, about 70% of the activity with Mg2+) [Castro-Fernandez 2014]; Mg2+ (highest activity in the presence of Mg2+) [Castro-Fernandez 2014]; Mg2+ (2 mM, divalent metal ion required, highest activity is observed in the presence of Mg2+) [Castro-Fernandez 2014]; Mg2+ (among the divalent metal cations tested, the highest activity is observed in the presence of Mg2+, although, in the presence of Co2+, Ni2+ and Mn2+, significant activity is also measured) [Castro-Fernandez 2014]; Mn2+ (2 mM, divalent metal ion required, activation of phosphofructokinase activity with Co2+ is about 25% compared to the activation with Mg2+, activation of glucokinase activity is about 20% compared to the activation with Mg2+) [Castro-Fernandez 2014]; Mn2+ (among the divalent metal cations tested, the highest activity is observed in the presence of Mg2+, although, in the presence of Co2+, Ni2+ and Mn2+, significant activity is also measured) [Castro-Fernandez 2014]; Mn2+ (2 mM, about 25% of the activity with Mg2+) [Castro-Fernandez 2014]; divalent cation required, with highest activity in the presence of Mg2+ [Castro-Fernandez 2014]; Ni2+ (2 mM, divalent metal ion required, activation of phosphofructokinase activity with Co2+ is about 30% compared to the activation with Mg2+, activation of glucokinase activity is less than 10% compared to the activation with Mg2+) [Castro-Fernandez 2014]; Ni2+ (among the divalent metal cations tested, the highest activity is observed in the presence of Mg2+, although, in the presence of Co2+, Ni2+ and Mn2+, significant activity is also measured) [Castro-Fernandez 2014]
Activators (+) in Methanococcus maripaludis: D-glucosamine (10 mM, 40% activation of glucokinase activity) [Castro-Fernandez 2014]
Inhibitors (-) in Methanococcus maripaludis: ADP (strong inhibition effect in the reverse glucokinase reaction) [Castro-Fernandez 2014]; AMP (strong substrate inhibition effect in the reverse glucokinase reaction) [Castro-Fernandez 2014]; D-fructose [Castro-Fernandez 2014]; D-fructose 6-phosphate (strong inhibition of glucokinase activity, competitive inhibion versus D-glucose as variable substrate) [Castro-Fernandez 2014]; D-glucose (substrate inhibition above 200 mM. At 10 mM 20% inhibition of phosphofructokinase activity) [Castro-Fernandez 2014]; EDTA (50 mM, complete inhibition; complete loss of activity; completely abolishes activity) [Castro-Fernandez 2014]
Ki in Methanococcus maripaludis: 0.226 mM for D-fructose 6-phosphate (pH 7.5, 30°C, glucokinase reaction) [Castro-Fernandez 2014]; 0.4 mM for AMP (pH 7.5, 30°C, reverse glucokinase reaction) [Castro-Fernandez 2014]; 54 mM for ADP (pH 7.0, 30°C) [Castro-Fernandez 2014]; 54 mM for ADP (pH 6.5, 30°C) [Castro-Fernandez 2014]; 895 mM for D-glucose (pH 7.5, 30°C) [Castro-Fernandez 2014]
IC50 in Methanococcus maripaludis: 0.08 mM for ADP (pH 7.5, 30°C, reverse glucokinase reaction) [Castro-Fernandez 2014]; 0.22 mM for D-fructose 6-phosphate (pH 6.5, 30°C) [Castro-Fernandez 2014]; 0.22 mM for D-fructose 6-phosphate (pH 7.5, 30°C, glucokinase reaction) [Castro-Fernandez 2014]; 40 mM for D-glucose (pH 6.5, 30°C) [Castro-Fernandez 2014]; 40 mM for D-fructose (pH 7.5, 30°C, phosphopfructokinase reaction) [Castro-Fernandez 2014]
KM in Methanococcus maripaludis: 0.065 mM for D-fructose 6-phosphate (pH 6.5, 30°C) [Castro-Fernandez 2014]; 0.065 mM for D-fructose 6-phosphate (pH 7.0, 30°C) [Castro-Fernandez 2014]; 0.1-2 mM for D-glucose 6-phosphate (pH 6.5, 30°C) [Castro-Fernandez 2014]; 0.1-2 mM for D-fructose 1,6-bisphosphate (pH 6.5, 30°C) [Castro-Fernandez 2014]; 0.12 mM for D-fructose 1,6-bisphosphate (pH 7.0, 30°C) [Castro-Fernandez 2014]; 8 mM for ADP (pH 6.5, 30°C) [Castro-Fernandez 2014]; 8 mM for ADP (pH 7.0, 30°C) [Castro-Fernandez 2014]; 40 mM for D-glucose (pH 6.5, 30°C) [Castro-Fernandez 2014]
kcat in Methanococcus maripaludis: 0.45 s-1 for D-fructose 1,6-bisphosphate (pH 7.0, 30°C) [Castro-Fernandez 2014]; 0.45 s-1 for D-glucose 6-phosphate (pH 6.5, 30°C) [Castro-Fernandez 2014]; 0.45 s-1 for D-fructose 1,6-bisphosphate (pH 6.5, 30°C) [Castro-Fernandez 2014]; 16.5 s-1 for D-fructose 6-phosphate (pH 7.0, 30°C) [Castro-Fernandez 2014]; 16.5 s-1 for D-fructose 6-phosphate (pH 6.5, 30°C) [Castro-Fernandez 2014]; 23 s-1 for D-glucose (pH 6.5, 30°C) [Castro-Fernandez 2014]; 30 s-1 for ADP (pH 7.0, 30°C) [Castro-Fernandez 2014]; 30 s-1 for ADP (pH 6.5, 30°C) [Castro-Fernandez 2014]
kcat/KM in Methanococcus maripaludis: 0.57 mM-1 s-1 for D-glucose (pH 6.5, 30°C) [Castro-Fernandez 2014]; 1.09 mM-1 s-1 for D-glucose 6-phosphate (pH 6.5, 30°C) [Castro-Fernandez 2014]; 3 mM-1 s-1 for ADP (pH 6.5, 30°C) [Castro-Fernandez 2014]; 3.75 mM-1 s-1 for ADP (pH 7.0, 30°C) [Castro-Fernandez 2014]; 3.75 mM-1 s-1 for D-fructose 1,6-bisphosphate (pH 7.0, 30°C) [Castro-Fernandez 2014]; 3.75 mM-1 s-1 for D-fructose 1,6-bisphosphate (pH 6.5, 30°C) [Castro-Fernandez 2014]; 253 mM-1 s-1 for D-fructose 6-phosphate (pH 7.0, 30°C) [Castro-Fernandez 2014]; 253 mM-1 s-1 for D-fructose 6-phosphate (pH 6.5, 30°C) [Castro-Fernandez 2014]
pH optimum in Methanococcus maripaludis: 6.5 [Castro-Fernandez 2014]; 6.5 (phosphofructokinase activity) [Castro-Fernandez 2014]; 7 [Castro-Fernandez 2014]; 7 (glucokinase activity) [Castro-Fernandez 2014]
pH range in Methanococcus maripaludis: 5-7 (pH 5.0: about 50% of maximal activity, pH 7.0: about 65% of maximal activity) [Castro-Fernandez 2014]; 5-7 (pH 5.0: about 50% of maximal phosphofructokinase activity, pH 7.0: about 65% of maximal phosphofructokinase activity) [Castro-Fernandez 2014]; 5.5-7.5 (pH 5.5: about 50% of maximal phosphofructokinase activity, pH 7.5: about 75% of maximal phosphofructokinase activity) [Castro-Fernandez 2014]
Crystal structure in Methanococcus maripaludis: molecular modeling of structure. for binding of ADP, residues M347, I431 and L441 create a hydrophobic pocket around the adenine group. R194 makes a hydrogen bond with alpha and beta phosphates, carbonyl and NH groups from V432 peptide bond make a hydrogen bond with the NH2 group of C6 and the N1 atom of adenine [Castro-Fernandez 2014]
Cloning in Methanococcus maripaludis: expression in Escherichia coli [Castro-Fernandez 2014]
Names used in Methanococcus maripaludis: bifunctional ADP-dependent phosphofructokinase/glucokinase [Castro-Fernandez 2014]; MmPFK/GK [Castro-Fernandez 2014]; pfkC [Castro-Fernandez 2014]

Protein in Methanocaldococcus jannaschii: studied in [Sakuraba 2002, Merino 2008]; pfkC (Q58999) [Verhees 2001, Castro-Fernandez 2017]
Natural substrates and products in Methanocaldococcus jannaschii: D-fructose 6-phosphate + ADP -> D-fructose 1,6-bisphosphate + AMP (ADP can be replaced by GDP and CDP to a limited extent) [Sakuraba 2002]; ADP + D-fructose 6-phosphate -> AMP + D-fructose 1,6-bisphosphate (key enzyme of the glycolytic pathway) [Verhees 2001]; D-fructose 6-phosphate + ADP -> D-fructose 1,6-bisphosphate + AMP (ADP can be replaced by acetylphosphate) [Verhees 2001]; D-fructose 6-phosphate + ADP => D-fructose 1,6-bisphosphate + AMP (ADP can be replaced by acetylphosphate) [Verhees 2001]; ADP + D-fructose 6-phosphate -> AMP + D-fructose 1,6-bisphosphate [Castro-Fernandez 2017]
Substrates and products in Methanocaldococcus jannaschii: acetyl-phosphate + D-fructose 6-phosphate -> acetate + D-fructose 1,6-bisphosphate (activity is 83% compared to the activity with ADP) [Verhees 2001]; ADP + D-fructose 6-phosphate -> AMP + D-fructose 1,6-bisphosphate (activity with GDP is 1.4% compared to the activity with ADP, activity with ATP is 0.3% compared to the activity with ADP, activity with GTP is 8.1% compared to the activity with ADP, no activity with diphosphate, phosphoenolpyruvate or polyphosphate) [Verhees 2001]; the enzyme from Methanococcus jannaschii also shows glucokinase activity, a bifunctional MjPFK/GK [Castro-Fernandez 2017]
Cofactors in Methanocaldococcus jannaschii: ADP [Castro-Fernandez 2017]
Metals and ions in Methanocaldococcus jannaschii: Ca2+ [Sakuraba 2002, Verhees 2001]; Co2+ [Sakuraba 2002]; Mg2+ [Sakuraba 2002, Verhees 2001]; Mn2+ (40% of activity) [Sakuraba 2002]; Ni2+ (40% of activity) [Sakuraba 2002]; Pb2+ (40% of activity) [Sakuraba 2002]; Ca2+ (activity is highest in the presence of CaCl2, followed by MgCl2, Co2+ and Mn2+) [Verhees 2001]; Co2+ (activity is highest in the presence of CaCl2, followed by MgCl2, Co2+ and Mn2+) [Verhees 2001]; Mg2+ (activity is highest in the presence of CaCl2, followed by MgCl2, Co2+ and Mn2+) [Verhees 2001]; Mn2+ (activity is highest in the presence of CaCl2, followed by MgCl2, Co2+ and Mn2+) [Verhees 2001]; Mg2+ (required) [Castro-Fernandez 2017]
Inhibitors (-) in Methanocaldococcus jannaschii: AMP (10 mM, 76% inhibition) [Verhees 2001]; ATP (10 mM, 47% inhibition) [Verhees 2001]; KCl (500 mM, 16% inhibition) [Verhees 2001]; the addition of fructose 2,6-bisphosphate, pyruvate, glucose, phosphoenolpyruvate, or citrate to the assay mixture has no effect on the activity [Verhees 2001]; NaCl (500 mM, 12% inhibition) [Verhees 2001]; Zn2+ (no activity detected in presence of Zn2+) [Verhees 2001]
KM in Methanocaldococcus jannaschii: 0.0096 mM for D-fructose 6-phosphate (pH 6.5, 50°C) [Verhees 2001]; 0.49 mM for ADP (pH 6.5, 50°C) [Verhees 2001]; 11.9 mM for acetyl-phosphate (pH 6.5, 50°C) [Verhees 2001]; 0.0063 mM for D-fructose 6-phosphate (pH 6.5, 40°C) [Castro-Fernandez 2017]
kcat in Methanocaldococcus jannaschii: 2.7 s-1 for D-fructose 6-phosphate (pH 6.5, 40°C) [Castro-Fernandez 2017]
kcat/KM in Methanocaldococcus jannaschii: 428.6 mM-1 s-1 for D-fructose 6-phosphate (pH 6.5, 40°C) [Castro-Fernandez 2017]
Specific activity in Methanocaldococcus jannaschii: 8.2 µmol/min/mg [Verhees 2001]; 8.2 µmol/min/mg (pH 6.5, 50°C, direction of phosphorylation) [Verhees 2001]
Function in Methanocaldococcus jannaschii: physiological function (key enzyme of the modified Embden-Meyerhof pathway of heterotrophic and chemolithoautotrophic archaea) [Verhees 2001]; evolution (consensus phylogenetic tree of the ADP-dependent sugar kinases family, evolutionary history of enzyme substrate affinity, reconstruction) [Castro-Fernandez 2017]; molecular modeling, docking with D-glucose and D-fructose 6-phosphate, and molecular dynamics [Castro-Fernandez 2017]
Subunits in Methanocaldococcus jannaschii: monomer (1 * 53000, SDS-PAGE) [Sakuraba 2002]; monomer (1 * 53362, calculated from sequence) [Verhees 2001]
Molecular weight in Methanocaldococcus jannaschii: 53000 Da (1 * 53000, SDS-PAGE) [Sakuraba 2002]; 55000 Da (high pressure liquid chromatography) [Sakuraba 2002]; 50100 Da (native PAGE) [Verhees 2001]; 50100 Da (non-denaturing PAGE) [Verhees 2001]; 53362 Da (1 * 53362, calculated from sequence) [Verhees 2001]
pH optimum in Methanocaldococcus jannaschii: 6.5 (assay at) [Verhees 2001, Castro-Fernandez 2017]
Temperature optimum in Methanocaldococcus jannaschii: 50 °C (assay at) [Verhees 2001]; 40 °C (assay at) [Castro-Fernandez 2017]
Cloning in Methanocaldococcus jannaschii: expression in Escherichia coli [Sakuraba 2002, Verhees 2001]; gene pfkC, phylogenetic analysis, recombinant expression of His-tagged enzyme in Escherichia coli strain BL21(DE3) [Castro-Fernandez 2017]
Purification in Methanocaldococcus jannaschii: recombinant His-tagged enzyme from Escherichia coli strain BL21(DE3) by nickel affinity chromatography, dialysis, and anion exchange chromatography [Castro-Fernandez 2017]
Names used in Methanocaldococcus jannaschii: ADP-dependent PFK [Verhees 2001]; ADP-Pfk [Verhees 2001]; MJ1604 (MJ1604) [Verhees 2001]; pfkC [Verhees 2001]; ADP-dependent glucokinase/phosphofructokinase bifunctional enzyme [Merino 2008]; MjPFK/GK [Castro-Fernandez 2017]; see also EC 2.7.1.147 [Castro-Fernandez 2017]

Protein in Methanohalobium evestigatum: pfkC (D7E8P3) (pfkC (D7E8P3): bifunctional glucokinase/phosphofructokinase) [Zamora 2017]; pfkC (D7E8P3) [Gonzalez-Ordenes 2018]
Natural substrates and products in Methanohalobium evestigatum: ADP + D-fructose 6-phosphate -> AMP + D-fructose 1,6-bisphosphate [Zamora 2017, Gonzalez-Ordenes 2018]
Substrates and products in Methanohalobium evestigatum: the enzyme from Methanohalobium evestigatum also shows glucokinase activity, a bifunctional PFK/GK enzyme [Zamora 2017]; the enzyme from Methanohalobium evestigatum also shows glucokinase activity, a bifunctional MevePFK/GK [Gonzalez-Ordenes 2018]
Cofactors in Methanohalobium evestigatum: ADP [Zamora 2017]; ADP (dependent on) [Gonzalez-Ordenes 2018]
Metals and ions in Methanohalobium evestigatum: Co2+ (activates) [Zamora 2017]; Co2+ (the enzyme shows phosphofructokinase and glucokinase activity in the presence of Mg2+, Co2+, Ni2+ and to a lesser extent Mn2+. In the case of glucokinase neither divalent metal cation reaches 50% of the activity obtained in the presence of Mg2+) [Zamora 2017]; Mg2+ (required, activates) [Zamora 2017]; Mg2+ (the enzyme shows phosphofructokinase and glucokinase activity in the presence of Mg2+, Co2+, Ni2+ and to a lesser extent Mn2+. In the case of glucokinase neither divalent metal cation reaches 50% of the activity obtained in the presence of Mg2+) [Zamora 2017]; Mn2+ (activates slightly) [Zamora 2017]; Mn2+ (the enzyme shows phosphofructokinase and glucokinase activity in the presence of Mg2+, Co2+, Ni2+ and to a lesser extent Mn2+. In the case of glucokinase neither divalent metal cation reaches 50% of the activity obtained in the presence of Mg2+) [Zamora 2017]; poor activation by Ca2+ probably due to steric hindrance [Zamora 2017]; Ni2+ (activates) [Zamora 2017]; Ni2+ (the enzyme shows phosphofructokinase and glucokinase activity in the presence of Mg2+, Co2+, Ni2+ and to a lesser extent Mn2+. In the case of glucokinase neither divalent metal cation reaches 50% of the activity obtained in the presence of Mg2+) [Zamora 2017]; Mg2+ (required) [Gonzalez-Ordenes 2018]
Inhibitors (-) in Methanohalobium evestigatum: ADP (substrate inhibition) [Zamora 2017, Gonzalez-Ordenes 2018]; KCl (inhibition by KCl is only partially prevented by glycine betaine) [Gonzalez-Ordenes 2018]; NaCl (moderate inhibition by 300 mM NaCl or higher concentration) [Gonzalez-Ordenes 2018]
Ki in Methanohalobium evestigatum: 3 mM for ADP (pH 7.8, 40°C) [Zamora 2017]; 0.003 mM for ADP (MgADP, pH 6.5, 40°C) [Gonzalez-Ordenes 2018]
KM in Methanohalobium evestigatum: 0.034 mM for D-fructose 6-phosphate (pH 7.8, 40°C) [Zamora 2017]; 11 mM for ADP (pH 7.8, 40°C) [Zamora 2017]; 0.034 mM for D-fructose 6-phosphate (pH 6.5, 40°C) [Gonzalez-Ordenes 2018]; 0.25 mM for ADP (MgADP, pH 6.5, 40°C) [Gonzalez-Ordenes 2018]
kcat in Methanohalobium evestigatum: 1.9 s-1 for ADP (pH 7.8, 40°C) [Zamora 2017]; 9.5 s-1 for D-fructose 6-phosphate (pH 7.8, 40°C) [Zamora 2017]; 9.5 s-1 for D-fructose 6-phosphate (pH 6.5, 40°C) [Gonzalez-Ordenes 2018]; 16 s-1 for ADP (MgADP, pH 6.5, 40°C) [Gonzalez-Ordenes 2018]
kcat/KM in Methanohalobium evestigatum: 0.18 mM-1 s-1 for ADP (pH 7.8, 40°C) [Zamora 2017]; 280 mM-1 s-1 for D-fructose 6-phosphate (pH 7.8, 40°C) [Zamora 2017]; 64 mM-1 s-1 for ADP (MgADP, pH 6.5, 40°C) [Gonzalez-Ordenes 2018]; 279.4 mM-1 s-1 for D-fructose 6-phosphate (pH 6.5, 40°C) [Gonzalez-Ordenes 2018]
Function in Methanohalobium evestigatum: evolution (kinetic analyses of the phosphofructokinase annotated enzyme from Methanohalobium evestigatum demonstrate that this enzyme is bifunctional. The high conservation of the active site residues of all the enzymes from the order Methanosarcinales suggest that they should be bifunctional, as is reported for the ADP-dependent kinases from Methanococcales, highlighting the redundancy of the glucokinase activity in this archaeal group. PFKs from Methanosarcinales should be bifunctional with PFK and GK activities) [Zamora 2017]; enzyme structure and homology modeling [Zamora 2017]; evolution (the enzyme belongs to the ADP-dependent phosphofructokinase/glucokinase family. Homology modeling of ADP-dependent sugar kinases from Halobacteria, Methanosarcinales and Eukarya, overview. Models built are divided into four groups based on the taxonomic categorization of the source organism and their ability to grow in high salinity environments as reported in the literature. The groups defined are: Halobacteria, halophilic Methanosarcinales, non-halophilic Methanosarcinales, and Eukarya, the latter used as a control outgroup. Sequences and structures comparisons. Methanohalobium evestigatum posseses a bifunctional MevePFK/GK) [Gonzalez-Ordenes 2018]
pH optimum in Methanohalobium evestigatum: 6.5 (assay at) [Zamora 2017, Gonzalez-Ordenes 2018]; 7.8 (assay at) [Zamora 2017]
Temperature optimum in Methanohalobium evestigatum: 40 °C (assay at) [Zamora 2017, Gonzalez-Ordenes 2018]
Stability in Methanohalobium evestigatum: enzyme MevePFK/GK protein is unstable at low KCl concentrations and is progressively stabilized at higher concentrations [Gonzalez-Ordenes 2018]
Crystal structure in Methanohalobium evestigatum: purified enzyme, sitting drop vapor diffusion method, mixing of 0.001 ml of 10 mg/ml protein, 2.5 mM ADP, 200 mM NaCl, 7.5 mM MgCl2, 25 mM HEPES, pH 7.8, and 1 mM 2-mercaptoethanol with 0.001 ml of reservoir solution containing 20 mM CdCl2, 20 mM MgCl2, 20 mM NiCl2, 24% PEG MME 2000, and 100 mM sodium acetate, pH 4.5, 2 weeks, 19°C, X-ray diffraction structure determination and analysis at 1.46 A resolution, molecular replacement using the structure of the ancestral ADP-dependent kinase (PDB ID 5K27) split into small and large domains as search models [Gonzalez-Ordenes 2018]
Cloning in Methanohalobium evestigatum: expression in Escherichia coli [Zamora 2017]; gene pfkC, phylogenetic analysis, recombinant expression of N-terminally His6-tagged enzyme in Escherichia coli strains BL21(DE3) and BL21-C41(DE3) [Zamora 2017]; gene pfkC, phylogenetic analysis [Gonzalez-Ordenes 2018]
Purification in Methanohalobium evestigatum: recombinant N-terminally His6-tagged enzyme from Escherichia coli strains BL21(DE3) and BL21-C41(DE3) by heat treatment at 50°C for 30 min, nickel affinity chromatography, dialysis, and anion exchange chromatography [Zamora 2017]
Names used in Methanohalobium evestigatum: ADP-dependent phosphofructokinase [Zamora 2017, Gonzalez-Ordenes 2018]; ADP-Pfk [Zamora 2017, Gonzalez-Ordenes 2018]; see also EC 2.7.1.147 [Zamora 2017, Gonzalez-Ordenes 2018]; PFK [Zamora 2017]; PFK-ADP [Zamora 2017]; MevePFK/GK [Gonzalez-Ordenes 2018]; pfkC [Gonzalez-Ordenes 2018]

Protein in Archaeoglobus fulgidus: strain 7324, no activity in strain VC 16 [Hansen 2004]; studied in [Labes 2001]
Natural substrates and products in Archaeoglobus fulgidus: ADP + D-fructose 6-phosphate <=> AMP + D-fructose 1,6-bisphosphate [Hansen 2004]; ADP + D-fructose 6-phosphate -> AMP + D-fructose 1,6-bisphosphate (the enzyme is involved in the modified Embden-Meyerhof pathway) [Labes 2001]
Substrates and products in Archaeoglobus fulgidus: ADP + D-fructose 6-phosphate <=> AMP + D-fructose 1,6-bisphosphate (enzyme is highly specific for D-fructose 6-phosphate in the forward reaction) [Hansen 2004]; no activity with ATP, diphosphate, or acetyl phosphate as phosphate donors, no activity with D-glucose as phosphate acceptor substrate [Hansen 2004]; ADP + D-fructose 6-phosphate -> AMP + D-fructose 1,6-bisphosphate (diphosphate and ATP do not serve as phosphoryl donors) [Labes 2001]
Cofactors in Archaeoglobus fulgidus: ADP [Hansen 2004]; no activity with ATP, diphosphate, or acetyl phosphate [Hansen 2004]
Metals and ions in Archaeoglobus fulgidus: Co2+ (30% of activity with Mg2+) [Hansen 2004]; Fe2+ (16% of activity with Mg2+) [Hansen 2004]; Mg2+ (most efficient divalent cation, can be replaced by Ni2+, Co2+, and Mn2+) [Hansen 2004]; Mn2+ (62% of activity with Mg2+) [Hansen 2004]; divalent cations are required for activity, Zn2+, Ca2+, and Cu2+ are poor metal cofactors [Hansen 2004]; Ni2+ (33% of activity with Mg2+) [Hansen 2004]
Activators (+) in Archaeoglobus fulgidus: no allosterical regulation by ADP, AMP, phosphoenolpyruvate, or citrate [Hansen 2004]
Inhibitors (-) in Archaeoglobus fulgidus: no allosterical regulation by ADP, AMP, phosphoenolpyruvate, or citrate [Hansen 2004]
KM in Archaeoglobus fulgidus: 0.3 mM for ADP (pH 6.6, 50°C) [Hansen 2004]; 0.6 mM for ADP (pH 6.6, 80°C) [Hansen 2004]; 1.4 mM for AMP (pH 6.6, 80°C) [Hansen 2004]; 2.2 mM for D-fructose 6-phosphate (pH 6.6, 80°C) [Hansen 2004]; 4.7 mM for D-fructose 6-phosphate (pH 6.6, 50°C) [Hansen 2004]; 5.7 mM for D-fructose 1,6-bisphosphate (pH 6.6, 80°C) [Hansen 2004]; 1 mM for ADP (50°C, pH not specified in the publication) [Labes 2001]; 3.3 mM for D-fructose 6-phosphate (50°C, pH not specified in the publication) [Labes 2001]
Specific activity in Archaeoglobus fulgidus: 12 µmol/min/mg (purified enzyme, determined at pH 6.6, 80°C, reverse reaction) [Hansen 2004]; 392 µmol/min/mg (purified enzyme, determined at pH 6.6, 50°C, forward reaction) [Hansen 2004]; 0.01 µmol/min/mg (substrate: D-fructose 6-phosphate, 50°C, pH not specified in the publication, enzyme from lactate-grown cells) [Labes 2001]; 0.11 µmol/min/mg (substrate: D-fructose 6-phosphate, 50°C, pH not specified in the publication, enzyme from starch-grown cells) [Labes 2001]
Function in Archaeoglobus fulgidus: physiological function (the enzyme is involved in the modified Embden-Meyerhof pathway) [Labes 2001]
Localisation in Archaeoglobus fulgidus: soluble [Hansen 2004]
Source tissue in Archaeoglobus fulgidus: culture condition:D-lactate-grown cell (specific activity is 11fold higher in starch-grown cells than in lactate-grown cells) [Labes 2001]; culture condition:starch-grown cell (specific activity is 11fold higher in starch-grown cells than in lactate-grown cells) [Labes 2001]
Subunits in Archaeoglobus fulgidus: dimer (2 * 50000, SDS-PAGE) [Hansen 2004]; tetramer (4 * 50000, SDS-PAGE) [Hansen 2004]
Molecular weight in Archaeoglobus fulgidus: 50000 Da (2 * 50000, SDS-PAGE) [Hansen 2004]; 50000 Da (4 * 50000, SDS-PAGE) [Hansen 2004]; 100000 Da (dimeric enzyme form, gel filtration at higher protein concentration) [Hansen 2004]; 200000 Da (tetrameric enzyme form, gel filtration at lower protein concentration) [Hansen 2004]
pH optimum in Archaeoglobus fulgidus: 6.6 [Hansen 2004]
pH range in Archaeoglobus fulgidus: 3.9-9 (50% of maximal activity at pH 6.1 and pH 7.9) [Hansen 2004]
Temperature optimum in Archaeoglobus fulgidus: 90 °C [Hansen 2004]; 50 °C (assay at) [Labes 2001]
Temperature range in Archaeoglobus fulgidus: 40-100 °C [Hansen 2004]
Thermal stability in Archaeoglobus fulgidus: 80 °C (120 min, completely stable) [Hansen 2004]; 100 °C (120 min, completely loss of activity after 60 min, in presence of 1 M NaCl the enzyme retains 30% activity after 90 min, in presence of 1 M KCl the enzyme retains 50% activity after 90 min) [Hansen 2004]
Storage in Archaeoglobus fulgidus: -20°C, purified native enzyme, quite stable [Hansen 2004]
Purification in Archaeoglobus fulgidus: 1818fold to homogeneity by ultracentrifugation, anion exchange, ADP affinity, and cation exchange chromatography, and gel filtration [Hansen 2004]
Names used in Archaeoglobus fulgidus: ADP-dependent 6-phosphofructokinase [Hansen 2004, Labes 2001]; ADP-Pfk [Hansen 2004, Labes 2001]

Protein in uncultured bacterium: synthetic construct [Gonzalez-Ordenes 2018, Castro-Fernandez 2017]
Natural substrates and products in uncultured bacterium: ADP + D-fructose 6-phosphate -> AMP + D-fructose 1,6-bisphosphate [Gonzalez-Ordenes 2018, Castro-Fernandez 2017]
Substrates and products in uncultured bacterium: the enzyme from Methanosarcina mazei also shows glucokinase activity, a bifunctional AncMsPFK/GK [Gonzalez-Ordenes 2018]; the enzyme also shows glucokinase activity, a bifunctional AncPFK/GK ancestor enzyme [Castro-Fernandez 2017]
Cofactors in uncultured bacterium: ADP (dependent on) [Gonzalez-Ordenes 2018]
Metals and ions in uncultured bacterium: KCl (has no evident effect on the AncMsPFK/GK activity) [Gonzalez-Ordenes 2018]; Mg2+ (required) [Gonzalez-Ordenes 2018]
Activators (+) in uncultured bacterium: glycine betaine [Gonzalez-Ordenes 2018]
Inhibitors (-) in uncultured bacterium: ADP (substrate inhibition) [Gonzalez-Ordenes 2018]; NaCl (moderate inhibition by 300 mM NaCl or higher concentration) [Gonzalez-Ordenes 2018]
Ki in uncultured bacterium: 0.006 mM for ADP (MgADP, pH 6.5, 60°C) [Gonzalez-Ordenes 2018]
KM in uncultured bacterium: 0.006 mM for D-fructose 6-phosphate (pH 6.5, 60°C) [Gonzalez-Ordenes 2018]; 0.7 mM for ADP (MgADP, pH 6.5, 60°C) [Gonzalez-Ordenes 2018]; 0.119 mM for D-fructose 6-phosphate (pH 6.5, 40°C, wild-type enzyme) [Castro-Fernandez 2017]; 2.8 mM for D-fructose 6-phosphate (pH 6.5, 40°C, mutant E72A) [Castro-Fernandez 2017]
kcat in uncultured bacterium: 6 s-1 for D-fructose 6-phosphate (pH 6.5, 60°C) [Gonzalez-Ordenes 2018]; 8.7 s-1 for ADP (MgADP, pH 6.5, 60°C) [Gonzalez-Ordenes 2018]; 0.33 s-1 for D-fructose 6-phosphate (pH 6.5, 40°C, wild-type enzyme) [Castro-Fernandez 2017]; 0.38 s-1 for D-fructose 6-phosphate (pH 6.5, 40°C, mutant E72A) [Castro-Fernandez 2017]
kcat/KM in uncultured bacterium: 12.43 mM-1 s-1 for ADP (MgADP, pH 6.5, 60°C) [Gonzalez-Ordenes 2018]; 1000 mM-1 s-1 for D-fructose 6-phosphate (pH 6.5, 60°C) [Gonzalez-Ordenes 2018]; 0.136 mM-1 s-1 for D-fructose 6-phosphate (pH 6.5, 40°C, mutant E72A) [Castro-Fernandez 2017]; 2.77 mM-1 s-1 for D-fructose 6-phosphate (pH 6.5, 40°C, wild-type enzyme) [Castro-Fernandez 2017]
Function in uncultured bacterium: evolution (the enzyme belongs to the ADP-dependent phosphofructokinase/glucokinase family. Homology modeling of ADP-dependent sugar kinases from Halobacteria, Methanosarcinales and Eukarya, overview. Models built are divided into four groups based on the taxonomic categorization of the source organism and their ability to grow in high salinity environments as reported in the literature. The groups defined are: Halobacteria, halophilic Methanosarcinales, non-halophilic Methanosarcinales, and Eukarya, the latter used as a control outgroup. Sequences and structures comparisons) [Gonzalez-Ordenes 2018]; evolution (consensus phylogenetic tree of the ADP-dependent sugar kinases family, evolutionary history of enzyme substrate affinity, reconstruction) [Castro-Fernandez 2017]; molecular modeling, docking with D-glucose and D-fructose 6-phosphate, and molecular dynamics [Castro-Fernandez 2017]
Variants in uncultured bacterium: E72A (site-directed mutagenesis, the mutant shows reduced glucokinase and phosphofructokinase activities compared to wild-type enzyme) [Castro-Fernandez 2017]
pH optimum in uncultured bacterium: 6.5 (assay at) [Gonzalez-Ordenes 2018, Castro-Fernandez 2017]
Temperature optimum in uncultured bacterium: 60 °C (assay at) [Gonzalez-Ordenes 2018]; 40 °C (assay at) [Castro-Fernandez 2017]
Crystal structure in uncultured bacterium: purified enzyme, sitting drop vapor diffusion method, mixing of 0.001 ml of 10 mg/ml protein, 2.5 mM ADP, 200 mM NaCl, 7.5 mM MgCl2, 25 mM HEPES, pH 7.8, and 1 mM 2-mercaptoethanol with 0.001 ml of reservoir solution containing 20 mM CdCl2, 20 mM MgCl2, 20 mM NiCl2, 24% PEG MME 2000, and 100 mM sodium acetate, pH 4.5, 2 weeks, 19°C, X-ray diffraction structure determination and analysis at 2.86 A resolution, molecular replacement using the structure of the ancestral ADP-dependent kinase (PDB ID 5K27) split into small and large domains as search models [Gonzalez-Ordenes 2018]; purified enzyme mutant E72A, hanging drop vapor diffusion method, mixing of 0.002 ml of 8 mg/ml protein in 25 mM HEPES/NaOH, pH 7.8, 30 mM MgCl2, 20 mM fructose 6-phosphate, and 20 mM AMP with 0.002 ml of reservoir solution containing 18% PEG 3350 and 0.15 M NaI, 3 days at 18°C, X-ray diffraction structure determination and analysis at 2.61 A resolution, molecular replacement using the structure of Pyrococcus horikoshii ADP-PFK (PDB ID 3DRW) split into small and large domains as search models [Castro-Fernandez 2017]
Cloning in uncultured bacterium: phylogenetic analysis [Gonzalez-Ordenes 2018]; phylogenetic analysis, recombinant expression of His-tagged enzyme in Escherichia coli strain BL21(DE3) [Castro-Fernandez 2017]
Purification in uncultured bacterium: recombinant His-tagged enzyme from Escherichia coli strain BL21(DE3) by nickel affinity chromatography, dialysis, and anion exchange chromatography [Castro-Fernandez 2017]
Names used in uncultured bacterium: ADP-dependent phosphofructokinase [Gonzalez-Ordenes 2018]; ADP-Pfk [Gonzalez-Ordenes 2018]; AncMsPFK/GK [Gonzalez-Ordenes 2018]; see also EC 2.7.1.147 [Gonzalez-Ordenes 2018, Castro-Fernandez 2017]; ADP-dependent glucokinase [Castro-Fernandez 2017]; ADP-GK [Castro-Fernandez 2017]; ancGK/PFK [Castro-Fernandez 2017]

References:
[Sakuraba 2002] Sakuraba, H.; Yoshioka, I.; Koga, S.; Takahashi, M.; Kitahama, Y.; Satomura, T.; Kawakami, R.; Ohshima, T. ADP-dependent glucokinase/phosphofructokinase, a novel bifunctional enzyme from the hyperthermophilic archaeon Methanococcus jannaschii (2002), J. Biol. Chem., 277, 12495-12498.
[Verhees 2001] Verhees, C.H.; Tuininga, J.E.; Kengen, S.W.; Stams, A.J.; van der Oost, J.; de Vos, W.M. ADP-dependent phosphofructokinases in mesophilic and thermophilic methanogenic archaea (2001), J. Bacteriol., 183, 7145-7153.
[Hansen 2004] Hansen, T.; Schonheit, P. ADP-dependent 6-phosphofructokinase, an extremely thermophilic, non-allosteric enzyme from the hyperthermophilic, sulfate-reducing archaeon Archaeoglobus fulgidus strain 7324 (2004), Extremophiles, 8, 29-35.
[Merino 2008] Merino, F.; Guixe, V. Specificity evolution of the ADP-dependent sugar kinase family: in silico studies of the glucokinase/phosphofructokinase bifunctional enzyme from Methanocaldococcus jannaschii (2008), FEBS J., 275, 4033-4044.
[Labes 2001] Labes, A.; Schoenheit, P. Sugar utilization in the hyperthermophilic, sulfate-reducing archaeon Archaeoglobus fulgidus strain 7324: starch degradation to acetate and CO2 via a modified Embden-Meyerhof pathway and acetyl-CoA synthetase (ADP-forming) (2001), Arch. Microbiol., 176, 329-338.
[Castro-Fernandez 2014] Castro-Fernandez, V.; Bravo-Moraga, F.; Herrera-Morande, A.; Guixe, V. Bifunctional ADP-dependent phosphofructokinase/glucokinase activity in the order Methanococcales - biochemical characterization of the mesophilic enzyme from Methanococcus maripaludis (2014), FEBS J., 281, 2017-2029.
[Zamora 2017] Zamora, R.; Gonzalez-Órdenes, F.; Castro-Fernández, V.; Guixé, V. ADP-dependent phosphofructokinases from the archaeal order Methanosarcinales display redundant glucokinase activity (2017), Arch. Biochem. Biophys., 633, 85-92 .
[Gonzalez-Ordenes 2018] Gonzalez-Ordenes, F.; Cea, P.A.; Fuentes-Ugarte, N.; Munoz, S.M.; Zamora, R.A.; Leonardo, D.; Garratt, R.C.; Castro-Fernandez, V.; Guixe, V. ADP-dependent kinases from the archaeal order Methanosarcinales adapt to salt by a non-canonical evolutionarily conserved strategy (2018), Front. Microbiol., 9, 1305 .
[Castro-Fernandez 2017] Castro-Fernandez, V.; Herrera-Morande, A.; Zamora, R.; Merino, F.; Gonzalez-Ordenes, F.; Padilla-Salinas, F.; Pereira, H.M.; Brandao-Neto, J.; Garratt, R.C.; Guixe, V. Reconstructed ancestral enzymes reveal that negative selection drove the evolution of substrate specificity in ADP-dependent kinases (2017), J. Biol. Chem., 292, 15598-15610 .